Organism: Escherichia coli K-12 MG1655
EC: 3.1.3.68, 3.1.3.22, 3.1.3.50, 3.1.3.23

## Reactions
NADP + Water <=> Phosphate + NAD
Sugar phosphate + Water <=> Sugar + Phosphate
NADP + Water <= NAD + Phosphate

## Metabolites
2-Deoxy-D-glucose 6-phosphate; 2-Deoxyglucose; beta-D-Fructose 2-phosphate; D-Fructose; Inorganic phosphate; N-Acetyl-D-mannosamine 6-phosphate; N-Acetylmannosamine; NAD; NADP; Phosphate; Sucrose; Water

Protein: 2-deoxyglucose-6-P phosphatase (yniC, b1727, UniProt P77247)